Inhibition of replication initiation of damaged DNA by Rb/E2F1
Signed pathway graph from Reactome. Organism: Homo sapiens.
Genes (2): E2F1, RB1

RNA primer-DNA primer:origin duplex with DNA damage is a complex of RNA primer-DNA primer:origin duplex
primosome is a complex of RNA primer-DNA primer:origin duplex
Rb1:RNA primer-DNA primer:origin duplex with DNA damage is a complex of RNA primer-DNA primer:origin duplex with DNA damage, RB1
Aborted replication complex is a complex of Rb1:RNA primer-DNA primer:origin duplex with DNA damage, DP-1:E2F1 complex